Left side:
- (9Z,12Z,15Z,18Z)-tetracosatetraenoyl-CoA [(9Z,12Z,15Z,18Z)-tetracosatetraenoyl-CoA(4−)]: CHEBI:74087; formula C45H70N7O17P3S, charge -4; SMILES CCCCC/C=C\C/C=C\C/C=C\C/C=C\CCCCCCCC(=O)SCCNC(=O)CCNC(=O)[C@H](O)C(C)(C)COP(=O)([O-])OP(=O)([O-])OC[C@H]1O[C@@H](n2cnc3c(N)ncnc32)[C@H](O)[C@@H]1OP(=O)([O-])[O-]
- malonyl-CoA [malonyl-CoA(5−)]: CHEBI:57384; formula C24H33N7O19P3S, charge -5; SMILES CC(C)(COP(=O)([O-])OP(=O)([O-])OC[C@H]1O[C@@H](n2cnc3c(N)ncnc32)[C@H](O)[C@@H]1OP(=O)([O-])[O-])[C@@H](O)C(=O)NCCC(=O)NCCSC(=O)CC(=O)[O-]
- H(+) [hydron]: CHEBI:15378; formula H, charge 1; SMILES [H+]
Right side:
- 3-oxo-(11Z,14Z,17Z,20Z)-hexacosatetraenoyl-CoA [(11Z,14Z,17Z,20Z)-3-oxohexacosatetraenoyl-CoA(4−)]: CHEBI:76419; formula C47H72N7O18P3S, charge -4; SMILES CCCCC/C=C\C/C=C\C/C=C\C/C=C\CCCCCCCC(=O)CC(=O)SCCNC(=O)CCNC(=O)[C@H](O)C(C)(C)COP(=O)([O-])OP(=O)([O-])OC[C@H]1O[C@@H](n2cnc3c(N)ncnc32)[C@H](O)[C@@H]1OP(=O)([O-])[O-]
- CO2 [carbon dioxide]: CHEBI:16526; formula CO2, charge 0; SMILES O=C=O
- CoA [coenzyme A(4−)]: CHEBI:57287; formula C21H32N7O16P3S, charge -4; SMILES CC(C)(COP(=O)([O-])OP(=O)([O-])OC[C@H]1O[C@@H](n2cnc3c(N)ncnc32)[C@H](O)[C@@H]1OP(=O)([O-])[O-])[C@@H](O)C(=O)NCCC(=O)NCCS
Reaction SMILES (left to right): CCCCC/C=C\C/C=C\C/C=C\C/C=C\CCCCCCCC(=O)SCCNC(=O)CCNC(=O)[C@H](O)C(C)(C)COP(=O)([O-])OP(=O)([O-])OC[C@H]1O[C@@H](N2C=NC3=C2N=CN=C3N)[C@H](O)[C@@H]1OP(=O)([O-])[O-].CC(C)(COP(=O)([O-])OP(=O)([O-])OC[C@H]1O[C@@H](N2C=NC3=C2N=CN=C3N)[C@H](O)[C@@H]1OP(=O)([O-])[O-])[C@@H](O)C(=O)NCCC(=O)NCCSC(=O)CC(=O)[O-].[H+]>>CCCCC/C=C\C/C=C\C/C=C\C/C=C\CCCCCCCC(=O)CC(=O)SCCNC(=O)CCNC(=O)[C@H](O)C(C)(C)COP(=O)([O-])OP(=O)([O-])OC[C@H]1O[C@@H](N2C=NC3=C2N=CN=C3N)[C@H](O)[C@@H]1OP(=O)([O-])[O-].O=C=O.CC(C)(COP(=O)([O-])OP(=O)([O-])OC[C@H]1O[C@@H](N2C=NC3=C2N=CN=C3N)[C@H](O)[C@@H]1OP(=O)([O-])[O-])[C@@H](O)C(=O)NCCC(=O)NCCS
Status: approved, chemically balanced.

Literature: PMID:22158834

These participants make up RHEA:39291: (9Z,12Z,15Z,18Z)-tetracosatetraenoyl-CoA + malonyl-CoA + H(+) = 3-oxo-(11Z,14Z,17Z,20Z)-hexacosatetraenoyl-CoA + CO2 + CoA
Gene Ontology function: GO:0009922 fatty acid elongase activity
Specific form of: a very-long-chain acyl-CoA + malonyl-CoA + H(+) = a very-long-chain 3-oxoacyl-CoA + CO2 + CoA (RHEA:32727)
